# Hsd17b14, hydroxysteroid (17-beta) dehydrogenase 14 (Rattus norvegicus)

Lipid-related gene in the LIPID MAPS Proteome Database (LMP013644). Gene ID 691018. UniProt D4A4Y2.

Synonyms: Dhrs10;
Alternate names: 17-beta-hydroxysteroid dehydrogenase 14; dehydrogenase/reductase (SDR family) member 10;
Map Location: 1q22
Similarity: Belongs to the short-chain dehydrogenases/reductases (SDR) family
GO function: estradiol 17-beta-dehydrogenase activity (IEA); testosterone 17-beta-dehydrogenase (NADP+) activity (IEA)
GO process: steroid catabolic process (IEA)
GO component: cytosol (IEA)
Domains: Glucose/ribitol dehydrogenase; NAD(P)-binding domain; Short-chain dehydrogenase/reductase SDR; Short-chain dehydrogenase/reductase, conserved site